Inhibition of the Wnt Signalling Pathway: An Avenue to Control Breast Cancer Aggressiveness
PMC7730964

Possible Homo sapiens genes, matched automatically to the figure's text: LRP6, LRP5, CTNNB1, APC, GSK3B, PYGO2, BCL9
